TRNA modification in Bordetella pertussis (strain Tohama I / ATCC BAA-589 / NCTC 13251)

Class: tRNA modification

Member: tRNA-cytidine(32) 2-sulfurtransferase, gene ttcA (BP3273), UniProt Q7VU56, EC 2.8.1.-
  cytidine(32) in tRNA + S-sulfanyl-L-cysteinyl-[cysteine desulfurase] + AH2 + ATP => 2-thiocytidine(32) in tRNA + L-cysteinyl-[cysteine desulfurase] + A + AMP + diphosphate + H(+) [RHEA:57048]
  Cofactors: Mg(2+), [4Fe-4S] cluster
  Location: Cytoplasm
  Function: Catalyzes the ATP-dependent 2-thiolation of cytidine in position 32 of tRNA, to form 2-thiocytidine (s(2)C32). The sulfur atoms are provided by the cysteine/cysteine desulfurase (IscS) system.
  Evidence for the pathway: by sequence model
